(24S)-hydroxycholesterol + reduced [NADPH--hemoprotein reductase] + O2 = 24S,25-dihydroxycholesterol + oxidized [NADPH--hemoprotein reductase] + H2O + H(+)
Rhea reaction RHEA:46384

Left side:
- (24S)-hydroxycholesterol [(24S)-24-hydroxycholesterol]: CHEBI:34310; formula C27H46O2, charge 0; SMILES CC(C)[C@@H](O)CC[C@@H](C)[C@H]1CC[C@H]2[C@@H]3CC=C4C[C@@H](O)CC[C@]4(C)[C@H]3CC[C@]12C
- reduced [NADPH--hemoprotein reductase]: GENERIC:11964; reactive part FMNH2 (CHEBI:57618)
- O2 [dioxygen]: CHEBI:15379; formula O2, charge 0; SMILES O=O
Right side:
- 24S,25-dihydroxycholesterol [(24S,25)-dihydroxycholesterol]: CHEBI:86074; formula C27H46O3, charge 0; SMILES C[C@H](CC[C@H](O)C(C)(C)O)[C@H]1CC[C@H]2[C@@H]3CC=C4C[C@@H](O)CC[C@]4(C)[C@H]3CC[C@]12C
- oxidized [NADPH--hemoprotein reductase]: GENERIC:11965; reactive part FMN (CHEBI:58210)
- H2O [water]: CHEBI:15377; formula H2O, charge 0; SMILES O
- H(+) [hydron]: CHEBI:15378; formula H, charge 1; SMILES [H+]
Reaction SMILES (left to right): [H][C@@]12C/C=C3/C[C@@H](O)CC[C@]3(C)[C@@]1([H])CC[C@@]1(C)[C@@]2([H])CC[C@]1([H])[C@H](C)CC[C@H](O)C(C)C.CC1=C(C)C=C2C(=C1)NC1=C(NC(=O)NC1=O)N2C[C@H](O)[C@H](O)[C@H](O)COP(=O)([O-])[O-].O=O>>[H][C@@]12C/C=C3/C[C@@H](O)CC[C@]3(C)[C@@]1([H])CC[C@@]1(C)[C@@]2([H])CC[C@]1([H])[C@H](C)CC[C@H](O)C(C)(C)O.CC1=C(C)C=C2C(=C1)/N=C1/C(=O)[N-]C(=O)N=C1N2C[C@H](O)[C@H](O)[C@H](O)COP(=O)([O-])[O-].[H]O[H].[H+]
Status: approved, chemically balanced.

Enzymes curated in Swiss-Prot (2 proteins, 2 organisms):
- Homo sapiens (Human): CYP46A1, Cholesterol 24-hydroxylase (Q9Y6A2; physiological direction left-to-right; experimental; PMID:14640697, PMID:18621681)
- Mus musculus (Mouse): Cyp46a1, Cholesterol 24-hydroxylase (Q9WVK8; physiological direction left-to-right; by similarity)

Literature: PMID:14640697
